Pathway figure: Cross talk between the cGAS-cGAMP-STING pathway and autophagy/mitophagy
Paper: The cGAS-cGAMP-STING Pathway: A Molecular Link Between Immunity and Metabolism. Juli Bai, et al. Diabetes. 2019 Jun;68(6):1099-1108. PMC6610018, F4
Text mining of the figure suggests these Homo sapiens genes: CGAS, ULK1, PINK1, SQSTM1, OPTN, TBK1
Text mining of the figure suggests these Mus musculus genes: Cgas, Ulk1, Pink1, Sqstm1, Optn, Tbk1

Caption: The cross talk between the cGAS-cGAMP-STING pathway and autophagy/mitophagy. Autophagy is initiated with the activation of ULK1 complex. ULK1-induced activation of beclin-1 complex favors the nucleation of autophagosome precursors and promotes autophagy. Mitophagy is a selective form of autophagy. Activation of the cGAS-cGAMP-STING pathway may stimulate autophagy via a cGAS/beclin-1 interaction–dependent mechanism. The cGAS-cGAMP-STING pathway also promotes autophagy/mitophagy by TBK1-dependent phosphorylation and activation of receptors OPTN and p62 (SQSTM). Alternatively, activation of the cGAS-cGAMP-STING pathway promotes an autophagy-dependent negative feedback regulation by 1) the interaction of cGAS with beclin-1, which in turn inhibits cGAS activity; 2) cGAMP-induced activation of ULK1, which promotes STING degradation by phosphorylation at Ser366; and 3) TBK1-p62/SQSTM1–dependent ubiquitination and degradation of STING. PINK/Parkin-induced mitophagy also restrains cGAS-cGAMP-STING signaling and innate immunity by mitophagy-mediated mtDNA clearance.
